Caption: FXR signaling pathway in dyslipidemia. FXR regulates lipid metabolism by inhibiting CYP7A1 expression. Arrows represent stimulatory modifications. T-shaped arrows represent inhibitory modifications. The picture was generated using Adobe Illustrator CC version 23.0 (Adobe Systems, Inc.). BA, bile acids; FXR, farnesoid X receptor; SHP, small heterodimer partner; LRH-1, liver receptor homolog-1; JNK, c-Jun N-terminal kinase; FGFR4, fibroblast growth factor receptor 4; FGF15, fibroblast growth factor 15; CYP7A1, cholesterol 7 alpha-hydroxylase; FXRE, farnesoid X response element.
Paper: Research progress of signaling pathways of the natural substances intervene dyslipidemia (Review). Ningning Cao, et al. Exp Ther Med. 2022 Aug;24(2):494. PMC9257764, F3
Pathway figure: Research progress of signaling pathways of the natural substances intervene dyslipidemia (Review)
